Transcriptome analysis of bitter acid biosynthesis and precursor pathways in hop (Humulus lupulus)
Transcriptome analysis of bitter acid biosynthesis and precursor pathways in hop (Humulus lupulus). Shawn M Clark, et al. BMC Plant Biol. 2013;13:12-12. PMC3564914, F1

Biosynthesis of hop bitter acids from branched-chain amino acid (BCAA) precursors.a) The acyl side-chains of humulone/lupulone are derived from leucine, cohumulone/colupulone from valine and adhumulone/adlupulone from isoleucine via the corresponding acyl-CoA thioesters. The carbon chain of the BCAAs is shown in red to indicate their incorporation into the α- and β-acids. b) Schematic depiction of the major pathways contributing to the biosynthesis of the major α-acid product, humulone, in lupulin glands. Pathways are coloured to match Figure b: BCAA biosynthesis, purple; BCKDH complex, brown; MEP pathway, orange; malonyl-CoA biosynthesis, blue; bitter acid biosynthesis, green. The movement of metabolic intermediates between cellular compartments is indicated by dashed line. Note: the subcellular localization of the putative humulone synthase enzyme is not known.

Possible Homo sapiens genes, matched automatically to the figure's text: KLHL27, BCAT2, BCAT1
